Gene cluster studied by experiment.
Organism: Streptococcus pneumoniae
Genome: CP000410.2, 424599-432882
Loci: SPD_0423-SPD_0428
Evidence: RT-PCR
PMID: 23082033

Genes in order:

SPD_0423, 1-1224 (-): transcription factor, MarR,DBD-SUPERFAMILY + 0040266
SPD_0424, 1392-2714 (+): transporter, TC 4.A.3.2.2
SPD_0425, 2716-4602 (+)
SPD_0426 (lacF-1), 4770-5114 (+): transporter, TC 4.A.3.1.2
SPD_0427 (lacG-1), 5124-6536 (+): CAZyme, GH1
SPD_0428 (lacE-1), 6605-8284 (+): transporter, TC 4.A.3.1.1

This is unknown polysaccharide degradation locus of Streptococcus pneumoniae (PUL0287).